aspartyl-glutamyl-valyl-aspartyl-7-amino-4-trifluoromethylcoumarin
organism not stated, Comparative Toxicogenomics Database, MeSH C115495

Aspartyl-glutamyl-valyl-aspartyl-7-amino-4-trifluoromethylcoumarin results in decreased activity of protein:
- CASP3 (PMID 20557081)
